A compound

[Properties]
* Formula: C15H25Br2ClO2
* Exact mass: 429.9910
* Mol weight: 432.62

This compound is Caespitol.
KEGG compound C17111

[Cross-references]
* CAS: 50656-64-9
* PubChem: 96023584
* KNApSAcK: C00011654
* NIKKAJI: J10.334I
